MNXR167802: reaction in the MetaNetX namespace

Reaction: 1-octadecanoyl-2-(9Z,12Z)-octadecadienoyl-sn-glycero-3-phospho-1D-myo-inositol + ATP = H(+) + ADP + 1-octadecanoyl-2-(9Z,12Z)-octadecadienoyl-sn-glycero-3-phospho-1D-myo-inositol 5-phosphate
Mass and charge balanced.
Compounds:
- 1-octadecanoyl-2-(9Z,12Z)-octadecadienoyl-sn-glycero-3-phospho-1D-myo-inositol (MNXM1369082; chebi:77158), C45H82O13P, charge -1, SMILES CCCCC/C=C\C/C=C\CCCCCCCC(=O)O[C@H](COC(=O)CCCCCCCCCCCCCCCCC)COP(=O)([O-])O[C@@H]1[C@H](O)[C@H](O)[C@@H](O)[C@H](O)[C@H]1O
- ATP (MNXM3; chebi:30616), C10H12N5O13P3, charge -4, SMILES NC1=NC=NC2=C1N=CN2[C@@H]1O[C@H](COP(=O)([O-])OP(=O)([O-])OP(=O)([O-])[O-])[C@@H](O)[C@H]1O
- H(+) (MNXM1; mnx:PROTON), H, charge 1, SMILES [H+]
- ADP (MNXM40333; chebi:456216), C10H12N5O10P2, charge -3, SMILES NC1=NC=NC2=C1N=CN2[C@@H]1O[C@H](COP(=O)([O-])OP(=O)([O-])[O-])[C@@H](O)[C@H]1O
- 1-octadecanoyl-2-(9Z,12Z)-octadecadienoyl-sn-glycero-3-phospho-1D-myo-inositol 5-phosphate (MNXM76682; chebi:77159), C45H81O16P2, charge -3, SMILES CCCCC/C=C\C/C=C\CCCCCCCC(=O)O[C@H](COC(=O)CCCCCCCCCCCCCCCCC)COP(=O)([O-])O[C@H]1[C@H](O)[C@@H](OP(=O)([O-])[O-])[C@H](O)[C@@H](O)[C@H]1O

The same reaction in each source database:
- Rhea 40383: 1-octadecanoyl-2-(9Z,12Z)-octadecadienoyl-sn-glycero-3-phospho-1D-myo-inositol + ATP = 1-octadecanoyl-2-(9Z,12Z)-octadecadienoyl-sn-glycero-3-phospho-1D-myo-inositol 5-phosphate + ADP + H(+)
